MNXR206732: reaction in the MetaNetX namespace

Reaction: 20-hydroxy-5S-HETE (MNXM164163) + NADP(+) (MNXM5) + H2O (WATER) = 5R-HETE (MNXM488526) + O2 (MNXM735438) + NADPH (MNXM738702)
Mass and charge balanced.

The same reaction in each source database:
- VMH RE3474C: O2 + h + Nicotinamide adenine dinucleotide phosphate - reduced + 5(S)-HETE => Water + Nicotinamide adenine dinucleotide phosphate + 20-hydroxy-5S-HETE
- VMH RE3474R: O2 + h + Nicotinamide adenine dinucleotide phosphate - reduced + 5(S)-HETE => Water + Nicotinamide adenine dinucleotide phosphate + 20-hydroxy-5S-HETE
